Pseudomonas aeruginosa PA14 (BioModels MODEL2205090001): Novobiocin biosynthesis
Organism: Pseudomonas aeruginosa UCBPP-PA14
2 reactions and 2 genes.
The model assigns no subsystems; reactions are grouped by the KEGG pathway of their KEGG reaction, so a group may be only a fragment of its pathway.

reaction | equation | compartment | EC | gene rule | PMID
Prephenate dehydrogenase | NAD+ + Prephenate → 3-(4-Hydroxyphenyl)pyruvate + CO2 + NADH | cytosol | 1.3.1.12, 2.5.1.19 | PA14_23310 | -
Tyrosine transaminase | 2-Oxoglutarate + L-Tyrosine ⇌ 3-(4-Hydroxyphenyl)pyruvate + L-Glutamate | cytosol | 2.6.1.1, 2.6.1.5, 2.6.1.57, 2.6.1.9 | PA14_23500 | -